SRX1 (SGD:S000001569)
Organism: Saccharomyces cerevisiae S288C
Type: Gene Ontology causal activity model

Annotated activities:
- SRX1 acts in cellular response to oxidative stress [PMID 14586471]
- SRX1 has sulfiredoxin activity [PMID 14586471]
Other statements:
- SRX1 (located in cytoplasm) [PMID 14562095]
- SRX1 (located in nucleus) [PMID 14562095]